Pathway: pectin degradation
Organism: Escherichia coli O81 (strain ED1a)

Class: Glycan metabolism

Sub-pathway: 2-dehydro-3-deoxy-D-gluconate from pectin
Step 4 of 5: 4-deoxy-L-threo-5-hexosulose-uronate ketol-isomerase, gene kduI (ECED1_3300), UniProt B7MZE3, EC 5.3.1.17
  5-dehydro-4-deoxy-D-glucuronate = 3-deoxy-D-glycero-2,5-hexodiulosonate [RHEA:23896]
  Cofactors: Zn(2+)
  Evidence for the pathway: by sequence model
